Olfr495 (MGI:MGI:3030329)
Organism: Mus musculus
Type: Gene Ontology causal activity model

Annotated activities:
- Or5p70 acts causally upstream of or within G protein-coupled receptor signaling pathway [sequence alignment: PMID 14611657]
- Or5p70 acts causally upstream of or within sensory perception of smell [sequence alignment: PMID 14611657]
- Or5p70 has olfactory receptor activity [sequence alignment: PMID 14611657]
Other statements:
- Or5p70 (located in membrane) [sequence alignment: PMID 14611657]